EC 1.10.3.11: ubiquinol oxidase (non-electrogenic) (BRENDA) (part 1 of 3)
Reaction: 2 ubiquinol +
Synonyms: alternative oxidase, alternative oxidase 1a, AOX, AOX1, AOX1a, AOX2b1, AOX3, AppBC, CIO, CioAB, Cox2, cyanide-insensitive alternative oxidase, cyanide-insensitive oxidase, cyanide-insensitive quinol oxidase, cyanide-insensitive terminal quinol oxidase, cyanide-resistant alternative oxidase, cyanide-resistant bd-type ubiquinol oxidase, cyanide-resistant oxidase, cyanide-resistant ubiquinol oxidase, CydA, CydB, cytochrome ba3 oxidase, cytochrome bb3 oxidase, cytochrome bd-II, cytochrome bd-type quinol oxidase, cytochrome bo3, cytochrome bo3 ubiquinol oxidase, heme-copper terminal oxidase, mitochondrial alternative oxidase, plant alternative oxidase, TAO, trypanosomal alternative oxidase, ubiquinol:oxygen oxidoreductase
BRENDA pathways: oxidative phosphorylation
MetaCyc pathways: D-lactate to cytochrome bo oxidase electron transfer; NADH to cytochrome bd oxidase electron transfer I; NADH to cytochrome bd oxidase electron transfer II; NADH to cytochrome bo oxidase electron transfer I; NADH to cytochrome bo oxidase electron transfer II; aerobic respiration III (alternative oxidase pathway); glycerol-3-phosphate to cytochrome bo oxidase electron transfer; proline to cytochrome bo oxidase electron transfer; pyruvate to cytochrome bd oxidase electron transfer; pyruvate to cytochrome bo oxidase electron transfer; succinate to cytochrome bd oxidase electron transfer; succinate to cytochrome bo oxidase electron transfer

Kido, Y.; Shiba, T.; Inaoka, D.K.; Sakamoto, K.; Nara, T.; Aoki, T.; Honma, T.; Tanaka, A.; Inoue, M.; Matsuoka, S.; Moore, A.; Harada, S.; Kita, K. Crystallization and preliminary crystallographic analysis of cyanide-insensitive alternative oxidase from Trypanosoma brucei brucei (2010), Acta Crystallogr. Sect. F, 66, 275-278.
Organisms: Trypanosoma brucei brucei, Trypanosoma brucei brucei FN102
Substrates and products: ubiquinol + O2 -> ubiquinone + H2O (a non-proton-pumping ubiquinol oxidase that catalyzes the fourelectron reduction of dioxygen to water) [Trypanosoma brucei brucei, Trypanosoma brucei brucei FN102]
Inhibitors (-): ascofuranone (specifically inhibits the quinol oxidase activity of TAO) [Trypanosoma brucei brucei]; insensitive to cyanide [Trypanosoma brucei brucei]
Localisation: mitochondrial membrane [Trypanosoma brucei brucei]
Subunits: homodimer (2 * 38000, SDS-PAGE) [Trypanosoma brucei brucei]
Molecular weight: 38000 Da (2 * 38000, SDS-PAGE) [Trypanosoma brucei brucei]; 110000 Da (gel filtration) [Trypanosoma brucei brucei]
Crystal structure: hanging drop vapor diffusion method, using 28-34% (w/v) PEG 400, 100 mM imidazole buffer pH 7.4, 500 mM potassium formate and 0.4% (w/v) C8E4l [Trypanosoma brucei brucei]
Cloning: expressed in heme-deficient Escherichia coli BL21(DE3) cells [Trypanosoma brucei brucei]
Purification: ultracentrifugation and Talon Co2+-affinity column chromatography [Trypanosoma brucei brucei]
Names used: AOX [Trypanosoma brucei brucei]; cyanide-insensitive alternative oxidase [Trypanosoma brucei brucei]; TAO [Trypanosoma brucei brucei]

Hoefnagel, M.H.; Wiskich, J.T. Activation of the plant alternative oxidase by high reduction levels of the Q-pool and pyruvate (1998), Arch. Biochem. Biophys., 355, 262-270.
Organisms: Arum italicum, Glycine max
Substrates and products: ubiquinol + O2 -> ubiquinone + H2O [Glycine max, Arum italicum]
Activators (+): dithiothreitol [Glycine max, Arum italicum]; pyruvate (AOX is activated when the ubiquinone-pool becomes highly reduced in the presence of pyruvate. The enzyme is not activated when pyruvate is added after a transient high reduction level of the Q-pool, but is when pyruvate is added before the transient reduction. In the presence of pyruvate, NADH and succinate oxidation can stimulate AOX activity by substituting for dithiothreitol) [Glycine max, Arum italicum]
Inhibitors (-): octyl gallate [Arum italicum, Glycine max]; ubiquinol (AOX is inactivated by its product ubiquinol during catalysis, this inhibition is prevented in the presence of pyruvate. The inhibition can be reversed by a reductive process, achieved by high levels of reduction of the ubiquinone-pool or by dithiothreitol) [Arum italicum, Glycine max]
Localisation: mitochondrion [Glycine max, Arum italicum]
Source tissue: cotyledon [Glycine max]; flower [Arum italicum]
Subunits: homodimer (2 * 35000, SDS-PAGE) [Glycine max, Arum italicum]
Molecular weight: 35000 Da (2 * 35000, SDS-PAGE) [Glycine max, Arum italicum]
Names used: alternative oxidase [Glycine max, Arum italicum]; AOX [Glycine max, Arum italicum]

Umbach, A.L.; Siedow, J.N. The cyanide-resistant alternative oxidases from the fungi Pichia stipitis and Neurospora crassa are monomeric and lack regulatory features of the plant enzyme (2000), Arch. Biochem. Biophys., 378, 234-245.
Organisms: Neurospora crassa, Scheffersomyces stipitis
Substrates and products: duroquinol + O2 -> duroquinone + H2O [Neurospora crassa, Scheffersomyces stipitis]; the enzyme is unable to use NADH as respiratory substrate [Neurospora crassa, Scheffersomyces stipitis]; succinate + O2 -> ? [Neurospora crassa, Scheffersomyces stipitis]
Activators (+): ADP [Neurospora crassa, Scheffersomyces stipitis]; GMP (GMP (0.25 mM) is a strong activator) [Neurospora crassa, Scheffersomyces stipitis]; alternative oxidase activity is not stimulated by pyruvate and glyoxylate. Pyruvate does only stimulate activity when succinate is the respiratory substrate but this is not a direct effect on the alternative oxidase [Neurospora crassa, Scheffersomyces stipitis]; pyruvate [Neurospora crassa, Scheffersomyces stipitis]
Localisation: mitochondrion [Neurospora crassa, Scheffersomyces stipitis]
Subunits: monomer (1 * 36000, SDS-PAGE) [Neurospora crassa, Scheffersomyces stipitis]
Molecular weight: 36000 Da (1 * 36000, SDS-PAGE) [Neurospora crassa, Scheffersomyces stipitis]
Names used: cyanide-resistant alternative oxidase [Neurospora crassa, Scheffersomyces stipitis]

Berthold, D.A. Isolation of mutants of the Arabidopsis thaliana alternative oxidase (ubiquinol:oxygen oxidoreductase) resistant to salicylhydroxamic acid (1998), Biochim. Biophys. Acta, 1364, 73-83.
Organisms: Arabidopsis thaliana
Substrates and products: duroquinol + O2 -> duroquinone + H2O
Metals and ions: Fe2+ (the enzyme contains non-heme iron at its active site)
Activators (+): pyruvate (the alternative oxidase is 50% activated at a concentration of 0.1 mM pyruvate)
Inhibitors (-): propyl gallate; Salicylhydroxamic acid
IC50: 0.00036 mM for propyl gallate (mutant enzyme F215L, in 50 mM potassium phosphate, 10 mM KCl, 5 mM MgCl , 1 mM 2 EDTA, 5 mM pyruvate, pH 7.0, at 25°C); 0.00039 mM for propyl gallate (mutant enzyme M219V, in 50 mM potassium phosphate, 10 mM KCl, 5 mM MgCl , 1 mM 2 EDTA, 5 mM pyruvate, pH 7.0, at 25°C); 0.00039 mM for propyl gallate (wild type enzyme, in 50 mM potassium phosphate, 10 mM KCl, 5 mM MgCl , 1 mM 2 EDTA, 5 mM pyruvate, pH 7.0, at 25°C); 0.00042 mM for propyl gallate (mutant enzyme M219I, in 50 mM potassium phosphate, 10 mM KCl, 5 mM MgCl , 1 mM 2 EDTA, 5 mM pyruvate, pH 7.0, at 25°C); 0.00044 mM for propyl gallate (mutant enzyme G303E, in 50 mM potassium phosphate, 10 mM KCl, 5 mM MgCl , 1 mM 2 EDTA, 5 mM pyruvate, pH 7.0, at 25°C); 0.042 mM for Salicylhydroxamic acid (wild type enzyme, in 50 mM potassium phosphate, 10 mM KCl, 5 mM MgCl , 1 mM 2 EDTA, 5 mM pyruvate, pH 7.0, at 25°C); 0.057 mM for Salicylhydroxamic acid (mutant enzyme M219I, in 50 mM potassium phosphate, 10 mM KCl, 5 mM MgCl , 1 mM 2 EDTA, 5 mM pyruvate, pH 7.0, at 25°C); 0.069 mM for Salicylhydroxamic acid (mutant enzyme F215L, in 50 mM potassium phosphate, 10 mM KCl, 5 mM MgCl , 1 mM 2 EDTA, 5 mM pyruvate, pH 7.0, at 25°C); 0.073 mM for Salicylhydroxamic acid (mutant enzyme M219V, in 50 mM potassium phosphate, 10 mM KCl, 5 mM MgCl , 1 mM 2 EDTA, 5 mM pyruvate, pH 7.0, at 25°C); 0.194 mM for Salicylhydroxamic acid (mutant enzyme G303E, in 50 mM potassium phosphate, 10 mM KCl, 5 mM MgCl , 1 mM 2 EDTA, 5 mM pyruvate, pH 7.0, at 25°C)
Localisation: mitochondrial membrane
Variants: F215L (the mutant exhibits 1.6fold resistance to salicylhydroxamic acid compared to the wild type enzyme); G303E (the mutant exhibits 4.6fold resistance to salicylhydroxamic acid compared to the wild type enzyme); M219I (the mutant exhibits 1.4fold resistance to salicylhydroxamic acid compared to the wild type enzyme); M219V (the mutant exhibits 1.7fold resistance to salicylhydroxamic acid compared to the wild type enzyme)
Cloning: mutant enzymes are expressed in heme-deficient Escherichia coli SASX41B cells
Names used: alternative oxidase; ubiquinol:oxygen oxidoreductase

Siedow, J.N.; Umbach, A.L. The mitochondrial cyanide-resistant oxidase: structural conservation amid regulatory diversity (2000), Biochim. Biophys. Acta, 1459, 432-439.
Organisms: Arabidopsis thaliana
Substrates and products: ubiquinol + O2 -> ubiquinone + H2O
Activators (+): pyruvate
Inhibitors (-): 2-hydroxybenzhydroxamic acid (competitive inhibitor towards ubiquinol)
Localisation: mitochondrion
Subunits: homodimer (2 * 32000)
Molecular weight: 32000 Da (2 * 32000)
Cloning: expressed in Escherichia coli
Names used: AOX1a; cyanide-resistant oxidase

Umbach, A.L.; Gonzalez-Meler, M.A.; Sweet, C.R.; Siedow, J.N. Activation of the plant mitochondrial alternative oxidase: insights from site-directed mutagenesis (2002), Biochim. Biophys. Acta, 1554, 118-128.
Organisms: Arabidopsis thaliana
Substrates and products: duroquinol + O2 -> duroquinone + H2O; NADH + O2 -> ?
Activators (+): pyruvate (the wild type enzyme activity is significantly stimulated (122%) by 5 mM pyruvate)
Inhibitors (-): Salicylhydroxamic acid
Localisation: mitochondrion
Variants: C78A (the mutant shows significant (418%) stimulation by 5 mM succinate and little response to 5 mM pyruvate); C78D (the mutant is significantly stimulated (28%) by 5 mM succinate, pyruvate has no significant effect on the mutant enzyme activity); C78E (the mutant is significantly stimulated (37%) by 5 mM succinate); C78K (the mutant is insensitive to pyruvate or succinate but more active than the wild type without pyruvate); C78L (inactive); C78Q (inactive); C78R (the mutant is insensitive to pyruvate or succinate but more active than the wild type without pyruvate); C78S (the mutant is significantly (489%) stimulated by 5 mM succinate)
Subunits: homodimer (2 * 29000, SDS-PAGE)
Molecular weight: 29000 Da (2 * 29000, SDS-PAGE)
Cloning: expressed in Escherichia coli SASX41B cells
Names used: AOX1a; cyanide-resistant alternative oxidase

Yap, L.L.; Lin, M.T.; Ouyang, H.; Samoilova, R.I.; Dikanov, S.A.; Gennis, R.B. The quinone-binding sites of the cytochrome bo3 ubiquinol oxidase from Escherichia coli (2010), Biochim. Biophys. Acta, 1797, 1924-1932.
Organisms: Escherichia coli
Natural substrates and products: 2 ubiquinol + O2 -> 2 ubiquinone + 2 H2O
Substrates and products: 2 ubiquinol-8 + O2 -> 2 ubiquinone-8 + 2 H2O (the quinone bound at the QH site can form a stable semiquinone. The tightly bound ubiquinone-8 at the QH site is not displaced by ubiquinol-1 even during enzyme turnover); two assay methods: a coupled assay with rat liver DT-diaphorase and NADH as the reductant, and a direct assay using a oxygen electrode, overview
Metals and ions: Fe2+ (heme iron)
Inhibitors (-): 2-heptyl-4-hydroxyquinoline N-oxide (i.e. HQNO, binds stoichiometrically to the enzyme and prevents formation of the ubisemiquinone at the QH-site, but does not displace the ubiquinone-8 bound at the QH-site, enzyme binding kineticss, overview); aurachin C1-10 (prevents formation of the ubisemiquinone at the QH-site, but appears to compete for quinol binding at the QL-site, enzyme binding kineticss, overview); presence of high affinity inhibitors, 2-heptyl-4-hydroxyquinoline N-oxide and aurachin C110, does not displace ubiquinone-8 from the QH site
Ki: 0.000015 mM for aurachin C1-10 (pH 7.0, 37°C, wild-type enzyme); 0.000074 mM for 2-heptyl-4-hydroxyquinoline N-oxide (pH 7.0, 37°C, wild-type enzyme)
Function: analysis of a one-site Q-site model and a two-site Q-site model, overview; physiological function (cytochrome bo3 oxidase catalyzes the 2-electron oxidation of ubiquinol-8 and the 4-electron reduction of dioxygen to water)
Localisation: membrane (cytochrome bo3 is the major respiratory oxidase located in the cytoplasmic membrane of Escherichia coli when grown under high oxygen tension)
Variants: D188A (site-directed mutagenesis, the mutant shows altered sensitivity to inhibitor aurachin C1-10 compared to the wild-type enzyme, The mutant oxidase is not able to support aerobic growth when expressed in a strain of Escherichia coli without a genomically encoded respiratory oxidase); D188N (site-directed mutagenesis, the mutant shows altered sensitivity to inhibitor aurachin C1-10 compared to the wild-type enzyme); D75E (site-directed mutagenesis at the QH-site of cytochrome bo3, the mutant shows similar activity compared to the wild-type enzyme); D75H (site-directed mutagenesis at the QH-site of cytochrome bo3, the mutant shows highly reduced enzyme activity compared to the wild-type enzyme); D75N (site-directed mutagenesis at the QH-site of cytochrome bo3, the mutant shows highly reduced enzyme activity compared to the wild-type enzyme); D75R (site-directed mutagenesis at the QH-site of cytochrome bo3, the mutant shows highly reduced enzyme activity compared to the wild-type enzyme); H98N (site-directed mutagenesis at the QH-site of cytochrome bo3, the mutant shows highly reduced enzyme activity compared to the wild-type enzyme); H98S (site-directed mutagenesis at the QH-site of cytochrome bo3, the mutant shows highly reduced enzyme activity compared to the wild-type enzyme); H98S (site-directed mutagenesis, the mutant shows altered sensitivity to inhibitor aurachin C1-100 compared to the wild-type enzyme); H98T (site-directed mutagenesis at the QH-site of cytochrome bo3, the mutant shows highly reduced enzyme activity compared to the wild-type enzyme); Q101N (site-directed mutagenesis at the QH-site of cytochrome bo3, the mutant shows highly reduced enzyme activity compared to the wild-type enzyme); R257Q (site-directed mutagenesis, the mutant shows altered sensitivity to inhibitor aurachin C1-10 compared to the wild-type enzyme. The mutant oxidase is not able to support aerobic growth when expressed in a strain of Escherichia coli without a genomically encoded respiratory oxidase); R71D (site-directed mutagenesis at the QH-site of cytochrome bo3, the mutant shows highly reduced enzyme activity compared to the wild-type enzyme); R71D/D75R (site-directed mutagenesis at the QH-site of cytochrome bo3, the mutant shows highly reduced enzyme activity compared to the wild-type enzyme); R71K (site-directed mutagenesis at the QH-site of cytochrome bo3, the mutant shows highly reduced enzyme activity compared to the wild-type enzyme); R71Q (site-directed mutagenesis at the QH-site of cytochrome bo3, the mutant shows highly reduced enzyme activity compared to the wild-type enzyme); WI36A (site-directed mutagenesis, the mutant shows altered sensitivity to inhibitor aurachin C1-10 compared to the wild-type enzyme)
pH optimum: 7 (assay at)
Temperature optimum: 37 °C (assay at)
Names used: cytochrome bo3; cytochrome bo3 ubiquinol oxidase

Albury, M.S.; Elliott, C.; Moore, A.L. Ubiquinol-binding site in the alternative oxidase: mutagenesis reveals features important for substrate binding and inhibition (2010), Biochim. Biophys. Acta, 1797, 1933-1939.
Organisms: Schizosaccharomyces pombe, Schizosaccharomyces pombe Sp.011
Localisation: mitochondrion [Schizosaccharomyces pombe]
Variants: H261A (the mutant shows 5% activity compared to the wild type enzyme) [Schizosaccharomyces pombe]; N247Q (the mutant shows 96% activity compared to the wild type enzyme) [Schizosaccharomyces pombe]; Q242N (the mutant shows 6% activity compared to the wild type enzyme) [Schizosaccharomyces pombe]; R262K (the mutant shows 6% activity compared to the wild type enzyme) [Schizosaccharomyces pombe]; S256T (the mutant shows 7% activity compared to the wild type enzyme) [Schizosaccharomyces pombe]; Y253A (the mutant shows 28% activity compared to the wild type enzyme) [Schizosaccharomyces pombe]; Y253F (the mutant shows 61% activity compared to the wild type enzyme) [Schizosaccharomyces pombe]
Subunits: homodimer (2 * 32000, SDS-PAGE) [Schizosaccharomyces pombe]
Molecular weight: 32000 Da (2 * 32000, SDS-PAGE) [Schizosaccharomyces pombe]; 76000 Da (SDS-PAGE) [Schizosaccharomyces pombe]
Names used: alternative oxidase [Schizosaccharomyces pombe]; AOX [Schizosaccharomyces pombe]

Siedow, J.N.; Umbach, A.L.; Moore. A.L. The active site of the cyanide-resistant oxidase from plant mitochondria contains a binuclear iron center (1995), FEBS Lett., 362, 10-14.
Organisms: Sauromatum venosum
Metals and ions: Iron (the enzyme contains a hydroxo-bridged binuclear iron center)
Localisation: mitochondrion
Names used: cyanide-resistant alternative oxidase

Djajanegara, I.; Holtzapffel, R.; Finnegan, P.M.; Hoefnagel, M.H.; Berthold, D.A.; Wiskich, J.T.; Day, D.A. A single amino acid change in the plant alternative oxidase alters the specificity of organic acid activation (1999), FEBS Lett., 454, 220-224.
Organisms: Arabidopsis thaliana, Glycine max
Substrates and products: ubiquinol + O2 -> ubiquinone + H2O [Glycine max, Arabidopsis thaliana]
Activators (+): pyruvate [Glycine max, Arabidopsis thaliana]
Localisation: mitochondrion [Glycine max, Arabidopsis thaliana]
Variants: C127S (the substitution prevents oxidative inactivation of alternative oxidase and renders the protein insensitive to pyruvate activation, the mutated protein is instead activated specifically by succinate) [Arabidopsis thaliana]; C99S (the substitution prevents oxidative inactivation of alternative oxidase and renders the protein insensitive to pyruvate activation, the mutated protein is instead activated specifically by succinate) [Glycine max]
Cloning: expressed in Escherichia strain SASX41B [Arabidopsis thaliana]; expressed in Nicotiana tabacum [Glycine max]
Names used: alternative oxidase [Glycine max, Arabidopsis thaliana]; AOX1a [Arabidopsis thaliana]; AOX3 [Glycine max]

Mogi, T.; Ano, Y.; Nakatsuka, T.; Toyama, H.; Muroi, A.; Miyoshi, H.; Migita, C.T.; Ui, H.; Shiomi, K.; Omura, S.; Kita, K.; Matsushita, K. Biochemical and spectroscopic properties of cyanide-insensitive quinol oxidase from Gluconobacter oxydans (2009), J. Biochem., 146, 263-271.
Organisms: Gluconobacter oxydans, Gluconobacter oxydans 621H, Gluconobacter oxydans NBRC 3172
Protein: GOX0279 (Q5FU84) (subunit I; formerly Gluconobacter suboxydans strain IFO12528; GOX0279 (Q5FU84): subunit II; formerly Gluconobacter suboxydans strain IFO12528. The enzyme from strain 621H is expressed in strain NBRC3172) [Gluconobacter oxydans]; GOX0279 (Q5FU84) (subunit II; formerly Gluconobacter suboxydans strain IFO12528. The enzyme from strain 621H is expressed in strain NBRC3172) [Gluconobacter oxydans 621H]; subunit I; formerly Gluconobacter suboxydans strain IFO12528 [Gluconobacter oxydans NBRC 3172]
Substrates and products: ubiquinol-1 + O2 -> ubiquinone-1 + H2O [Gluconobacter oxydans, Gluconobacter oxydans 621H, Gluconobacter oxydans NBRC 3172]
Cofactors: heme (heme b558, heme b595 and heme d) [Gluconobacter oxydans]
Inhibitors (-): 2-Heptyl-4-hydroxyquinoline-N-oxide [Gluconobacter oxydans]; antimycin A (56% residual activity at 0.005 mg/ml; 56% residual activity at 0.005 mg/ml) [Gluconobacter oxydans]; aurachin C 1-10 (15% residual activity at 0.005 mg/ml; 15% residual activity at 0.005 mg/ml) [Gluconobacter oxydans]; aurachin D (16% residual activity at 0.005 mg/ml; 16% residual activity at 0.005 mg/ml) [Gluconobacter oxydans]; cyanide (quinol oxidase activity of the membranes from the wild type shows a biphasic dependence on the cyanide concentration; quinol oxidase activity of the membranes from the wild type shows a biphasic dependence on the cyanide concentration) [Gluconobacter oxydans]; Gramicidin S (67% residual activity at 0.005 mg/ml; 67% residual activity at 0.005 mg/ml) [Gluconobacter oxydans]; LL-Z1272gamma (69% residual activity at 0.005 mg/ml; 69% residual activity at 0.005 mg/ml) [Gluconobacter oxydans]; not inhibited by ascofuranone; not inhibited by ascofuranone [Gluconobacter oxydans]; Piericidin A (14% residual activity at 0.005 mg/ml; 14% residual activity at 0.005 mg/ml) [Gluconobacter oxydans]
IC50: 0.00004 mM for aurachin C 1-10 (at 25°C in 50 mM potassium phosphate (pH 6.5)) [Gluconobacter oxydans]; 0.0007 mM for Piericidin A (at 25°C in 50 mM potassium phosphate (pH 6.5)) [Gluconobacter oxydans]; 0.008 mM for cyanide (quinol oxidase activity of the membranes from the wild type shows a biphasic dependence on the cyanide concentration with the IC50 of 0.008 mM (relative amplitude, 21%) and 0.013 mM (79%), at 25°C in 50 mM potassium phosphate (pH 6.5)) [Gluconobacter oxydans]; 0.013 mM for 2-Heptyl-4-hydroxyquinoline-N-oxide (at 25°C in 50 mM potassium phosphate (pH 6.5)) [Gluconobacter oxydans]; 0.013 mM for LL-Z1272gamma (at 25°C in 50 mM potassium phosphate (pH 6.5)) [Gluconobacter oxydans]; 0.017 mM for antimycin A (at 25°C in 50 mM potassium phosphate (pH 6.5)) [Gluconobacter oxydans]; 0.04 mM for Gramicidin S (at 25°C in 50 mM potassium phosphate (pH 6.5)) [Gluconobacter oxydans]; 13 mM for cyanide (quinol oxidase activity of the membranes from the wild type shows a biphasic dependence on the cyanide concentration with the IC50 of 0.008 mM (relative amplitude, 21%) and 13 mM (79%), at 25°C in 50 mM potassium phosphate (pH 6.5)) [Gluconobacter oxydans]
KM: 0.0403 mM for ubiquinol-1 (at 25°C in 50 mM potassium phosphate (pH 6.5)) [Gluconobacter oxydans]
Localisation: membrane [Gluconobacter oxydans]
Subunits: heterodimer (1 * 53583 + 1 * 37813, calculated from amino acid sequence) [Gluconobacter oxydans]; heterodimer (1 * 54000 + 1 * 44000, SDS-PAGE) [Gluconobacter oxydans]
Molecular weight: 37813 Da (1 * 53583 + 1 * 37813, calculated from amino acid sequence) [Gluconobacter oxydans]; 44000 Da (1 * 54000 + 1 * 44000, SDS-PAGE) [Gluconobacter oxydans]; 53583 Da (1 * 53583 + 1 * 37813, calculated from amino acid sequence) [Gluconobacter oxydans]; 54000 Da (1 * 54000 + 1 * 44000, SDS-PAGE) [Gluconobacter oxydans]
Names used: CIO [Gluconobacter oxydans]; CioAB [Gluconobacter oxydans]; cyanide-insensitive oxidase [Gluconobacter oxydans]; cyanide-insensitive quinol oxidase [Gluconobacter oxydans]

Moore, A.L.; Umbach, A.L.; Siedow, J.N. Structure-function relationships of the alternative oxidase of plant mitochondria: a model of the active site (1995), J. Bioenerg. Biomembr., 27, 367-377.
Organisms: Arum maculatum, Sauromatum venosum
Natural substrates and products: ubiquinol + O2 -> ubiquinone + H2O [Arum maculatum, Sauromatum venosum]
Metals and ions: Iron (the enzyme possesses a hydroxo-bridged di-iron center in the active site) [Arum maculatum, Sauromatum venosum]
Localisation: mitochondrion [Arum maculatum, Sauromatum venosum]
Subunits: homodimer [Arum maculatum, Sauromatum venosum]
Cloning: expressed in Schizosaccharomyces pombe and Escherichia coli [Arum maculatum, Sauromatum venosum]
Names used: alternative oxidase [Arum maculatum, Sauromatum venosum]; cyanide-insensitive alternative oxidase [Arum maculatum, Sauromatum venosum]

Albury, M.S.; Dudley, P.; Watts, F.Z.; Moore, A.L. Targeting the plant alternative oxidase protein to Schizosaccharomyces pombe mitochondria confers cyanide-insensitive respiration (1996), J. Biol. Chem., 271, 17062-17066.
Organisms: Sauromatum venosum
Natural substrates and products: ubiquinol + O2 -> ubiquinone + H2O
Inhibitors (-): insensitive to cyanide; octyl gallate
Localisation: mitochondrial membrane (the alternative oxidase protein is expressed in the inner mitochondrial membrane in its reduced (active) form)
Subunits: dimer (the enzyme exists mainly as a non-covalently linked dimer when expressed in Schizosaccharomyces pombe)
Molecular weight: 32000 Da (mature enzyme, SDS-PAGE); 42000 Da (precursor, SDS-PAGE)
Cloning: expressed in Schizosaccharomyces pombe mitochondria and spheroplasts
Names used: alternative oxidase

Affourtit, C.; Albury, M.S.; Krab, K.; Moore, A.L. Functional expression of the plant alternative oxidase affects growth of the yeast Schizosaccharomyces pombe (1999), J. Biol. Chem., 274, 6212-6218.
Organisms: Sauromatum venosum
Substrates and products: ubiquinol + O2 -> ubiquinone + H2O
Function: metabolism (the alternative oxidase actively competes with the cytochrome pathway for reducing equivalents and contributes up to 24% to the overall respiratory activity)
Localisation: mitochondrion
Cloning: expressed in Schizosaccharomyces pombe strain sp.011
Names used: alternative oxidase

Albury, M.S.; Affourtit, C.; Crichton, P.G.; Moore, A.L. Structure of the plant alternative oxidase. Site-directed mutagenesis provides new information on the active site and membrane topology (2002), J. Biol. Chem., 277, 1190-1194.
Organisms: Sauromatum venosum
Substrates and products: NADH + O2 -> ?
Metals and ions: Iron (a di-iron protein)
Activators (+): Carbonyl cyanide m-chlorophenylhydrazone
Inhibitors (-): the respiratory activity exhibited by mitochondria containing the wild type AOX is partially resistant to antimycin A (about 18% of the NADH-dependent rate); octyl gallate
Variants: E217A (the mutation results in the loss of AOX activity); E270N (the mutation results in the loss of AOX activity); Y253F (the mutant exhibits a mitochondrial antimycin-resistant respiratory activity that is comparable with that of the wild type); Y275F (the mutant exhibits barely detectable mitochondrial antimycin-resistant respiratory activity)
Cloning: wild type and mutant enzymes are expressed in Schizosaccharomyces pombe strain sp.011
Names used: alternative oxidase; AOX

Shepherd, M.; Sanguinetti, G.; Cook, G.M.; Poole, R.K. Compensations for diminished terminal oxidase activity in Escherichia coli: cytochrome bd-II-mediated respiration and glutamate metabolism (2010), J. Biol. Chem., 285, 18464-18472.
Organisms: Escherichia coli, Escherichia coli BW25113
Substrates and products: ubiquinol + O2 -> ubiquinone + H2O [Escherichia coli, Escherichia coli BW25113]
Cofactors: heme (the enzyme contains a low spin heme b, high spin heme b, and heme d) [Escherichia coli]
Function: physiological function (AppBC alleviates the accumulation of electrons in the quinone pool during respiratory stress via electroneutral ubiquinol oxidation) [Escherichia coli]
Expression: up-regulated (cytochrome bd-I-deficient Escherichia coli strain cydB has elevated levels of the AppBC cytochrome bd-II terminal oxidase) [Escherichia coli]
Names used: AppBC [Escherichia coli]; cytochrome bd-II [Escherichia coli]

Sootsuwan, K.; Lertwattanasakul, N.; Thanonkeo, P.; Matsushita, K.; Yamada, M. Analysis of the respiratory chain in ethanologenic Zymomonas mobilis with a cyanide-resistant bd-type ubiquinol oxidase as the only terminal oxidase and its possible physiological roles (2008), J. Mol. Microbiol. Biotechnol., 14, 163-175.
Organisms: Zymomonas mobilis
Protein: ZMO1571 (Q5NM65), Q9RH19 (ZMO1571 (Q5NM65): subunit I; Q9RH19: subunit II)
Substrates and products: ubiquinol + O2 -> ubiquinone + H2O
Localisation: mitochondrion
Names used: cyanide-resistant bd-type ubiquinol oxidase; cyanide-resistant ubiquinol oxidase; CydA (subunit I); CydB (subunit II); cytochrome bd-type quinol oxidase

Millar, A.H.; Hoefnagel, M.; Day, D.A.; Wiskich, J.T. Specificity of the organic acid activation of alternative oxidase in plant mitochondria (1996), Plant Physiol., 111, 613-618.
Organisms: Ipomoea batatas
Protein: variant Leucorrhiza
Substrates and products: NADH + O2 -> ?; ubiquinol + O2 -> ubiquinone + H2O
Activators (+): 2-oxoglutarate; glyoxylate; Hydroxypyruvate; L-malate (in whole mitochondria, L-malate stimulates respiration via alternative oxidase in a pH- (and NAD+)-dependent manner); AOX is not stimulated by lactate, phosphoenolpyruvate, propionate, acetate, glycine, L-alanine, crotonate, acrylate, acetoacetate, malonate, fumarate, oxalate, tartrate, D-malate, citrate, and isocitrate; in submitochondrial particle preparations with negligible malic enzyme activity, neither L- nor D-malate stimulate alternative oxidase activity; oxaloacetate; pyruvate (half-maximal stimulation of alternative oxidase by pyruvate occurs at less than 0.005 mM in submitochondrial particles, one twentieth of that in whole mitochondria); succinate (in whole mitochondria, succinate (in the presence of malonate) stimulates respiration via alternative oxidase in a pH- (and NAD+)-dependent manner)
Inhibitors (-): not inhibited by myxothiazol; n-propyl gallate
Localisation: mitochondrion
Names used: alternative oxidase

Hoefnagel, M.; Rich, P.R.; Zhang, Q.; Wiskich, J.T. Substrate kinetics of the plant mitochondrial alternative oxidase and the effects of pyruvate (1997), Plant Physiol., 115, 1145-1153.
Organisms: Arum italicum, Glycine max
Substrates and products: decylubiquinol + O2 -> decylubiquinone + H2O [Glycine max, Arum italicum]; duroquinol + O2 -> duroquinone + H2O [Glycine max, Arum italicum]; ubiquinol-1 + O2 -> ubiquinone-1 + H2O (most suitable substrate) [Glycine max, Arum italicum]
Activators (+): EDT-20 (the addition of 0.025% (v/v) EDT-20 in the assay increases the activity 3-4fold) [Glycine max, Arum italicum]; pyruvate (potent activator, its presence is essential for maximum activity, pyruvate increases the activity of AOX but does not increase its affinity for its substrate) [Glycine max, Arum italicum]
Inhibitors (-): n-octyl gallate (the enzyme is fully sensitive to 0.001 mM octyl gallate) [Arum italicum, Glycine max]; n-propyl gallate [Arum italicum, Glycine max]
KM: 0.1153 mM for ubiquinol-1 (in the presence of EDT-20 (0.025%) and pyruvate, 0.3 M succinate, 25 mM TES, 10 mM potassium phosphate, and 2 mM magnesium sulfate, pH 7.0, at 25°C) [Glycine max]; 0.331 mM for ubiquinol-1 (in the presence of EDT-20 (0.025%) and pyruvate, 0.3 M succinate, 25 mM TES, 10 mM potassium phosphate, and 2 mM magnesium sulfate, pH 7.0, at 25°C) [Arum italicum]
Localisation: mitochondrial membrane (inner mitochondrial membrane) [Glycine max, Arum italicum]
Source tissue: cotyledon [Glycine max]; spadix [Arum italicum]
pH optimum: 7-7.5 [Glycine max, Arum italicum]
Purification: DEAE-Sepharose column chromatography and Q-Sepharose column chromatography [Arum italicum]
Names used: alternative oxidase [Glycine max, Arum italicum]; AOX [Glycine max, Arum italicum]

Robson, C.A.; Vanlerberghe, G.C. Transgenic plant cells lacking mitochondrial alternative oxidase have increased susceptibility to mitochondria-dependent and -independent pathways of programmed cell death (2002), Plant Physiol., 129, 1908-1920.
Organisms: Nicotiana tabacum
Protein: cultivar Petit Havana SR1
Function: malfunction (transgenic plant cells lacking mitochondrial alternative oxidase have increased susceptibility to mitochondria-dependent and -independent pathways of programmed cell death and show higher sensitivity to treatment with hydrogen peroxide, salicylic acid and cantharidin as compared to the wild type enzyme)
Localisation: mitochondrion
Source tissue: AS-8 cell
Names used: alternative oxidase; AOX

Williams, B.A.; Elliot, C.; Burri, L.; Kido, Y.; Kita, K.; Moore, A.L.; Keeling, P.J. A broad distribution of the alternative oxidase in microsporidian parasites (2010), PLoS Pathog., 6, e1000761.
Organisms: Antonospora locustae, Trachipleistophora hominis
Substrates and products: ubiquinol-1 + O2 -> ubiquinone-1 + H2O [Antonospora locustae, Trachipleistophora hominis]
Inhibitors (-): ascofuranone (almost complete inhibition at 10 nM) [Antonospora locustae, Trachipleistophora hominis]; the enzyme is cyanide- and antimycin-resistant [Antonospora locustae, Trachipleistophora hominis]
Specific activity: 0.1 µmol/min/mg (recombinant enzyme, in the presence of 10 nM ascofuranone, at 25°C, in 50 mM Tris-HCl (pH 7.4)) [Trachipleistophora hominis]; 0.2 µmol/min/mg (recombinant enzyme, in the presence of 10 nM ascofuranone, at 25°C, in 50 mM Tris-HCl (pH 7.4)) [Antonospora locustae]; 1.6 µmol/min/mg (recombinant enzyme, at 25°C, in 50 mM Tris-HCl (pH 7.4)) [Trachipleistophora hominis]; 2.2 µmol/min/mg (recombinant enzyme, at 25°C, in 50 mM Tris-HCl (pH 7.4)) [Antonospora locustae]
Localisation: mitochondrion [Antonospora locustae, Trachipleistophora hominis]
Cloning: expressed in Escherichia coli strain C41 membranes and in Saccharomyces cerevisiae [Antonospora locustae, Trachipleistophora hominis]
Names used: alternative oxidase [Antonospora locustae, Trachipleistophora hominis]; AOX [Antonospora locustae, Trachipleistophora hominis]